Malate synthase 1, glyoxysomal (MLS1, YNL117W, UniProt P30952)

Organism: Saccharomyces cerevisiae S288C
EC: 2.3.3.9
Location: Glyoxysome
General function: Involved in catalytic activity
Specific function: This isozyme is necessary for growth on acetate as sole C-source

Pathways
Glyoxylate cycle (PW002419); Pyruvate metabolism (PW002447); Glyoxylate and dicarboxylate metabolism (ec00630); Pyruvate metabolism (ec00620)

Reactions
Glyoxylic acid + Acetyl-CoA + water => Coenzyme A + hydron + (S)-Malic acid
Glyoxylic acid + Acetyl-CoA + water => hydron + Coenzyme A + (S)-malate(2-)

Metabolites
Glyoxylic acid; Coenzyme A; (S)-Malic acid; Acetyl-CoA; hydron; water

Gene Ontology
Function: catalytic activity; transferase activity; transferase activity, transferring acyl groups; transferase activity, transferring acyl groups, acyl groups converted into alkyl on transfer; malate synthase activity
Process: metabolic process; primary metabolic process; carbohydrate metabolic process; cellular carbohydrate metabolic process; glyoxylate cycle

References
PMID 1454530, PMID 18780730, PMID 9090055, PMID 9169873, PMID 16103919